Schematic overview of the multifactor regulatory network involved in ethylene biosynthesis and signaling during fruit development and ripening
Ethylene Control of Fruit Ripening: Revisiting the Complex Network of Transcriptional Regulation. Mingchun Liu, et al. Plant Physiol. 2015 Dec;169(4):2380-2390. PMC4677914, F5

Schematic overview of the multifactor regulatory network involved in ethylene biosynthesis and signaling during fruit development and ripening. RIN, TAGL1, and FUL1/2 are linked since they probably function as complexes of varying composition. The ripening master regulator NOR is placed in the same box. Along with CNR, these factors are master regulators of climacteric ripening. CNR affects the expression of RIN, LeHB1, SlAP2a, and SlTAGL1. FUL1 and FUL2 can potentially regulate ethylene biosynthesis, perception, and signaling genes. RIN promotes ripening via direct regulation of some transcription factors, such as ERFs. SlERF.B1 and SlERF.E1 are hypermethylated in cnr and rin mutants. ERFs regulate ethylene production in tomato by interaction with the promoters of ACO. Another transcription factor, LeHB-1, can bind in vivo to the promoter of ACO. The putative transcription factor Sl-AP2a was described as a negative regulator of fruit ripening and ethylene production. In addition, the control of ethylene biosynthesis can be regulated by RIN through direct interaction with the promoters of ACS2, ACS4, and ACO1. The ethylene biosynthesis pathway is controlled by a feedback mechanism, where ethylene regulates the expression of RIN. Moreover, there is evidence that ARFs also contribute to this complex feedback mechanism. ERF-type transcription factors are involved in fruit ripening through the control of ethylene and carotenoid biosynthesis pathways in tomato. Other hormones, such as Auxin and abscisic acid (), also play a role in tuning fruit ripening. In particular, ARF2 was reported to be an essential component of the regulatory network controlling fruit ripening in tomato. Arrowheads represent positive regulatory interactions, and bar heads represent negative regulation. SAM, S-adenosyl-l-Met.

Automatic matches of the figure's words to Homo sapiens gene names (unchecked): HBS1L, RIT2, ACACA, CELF2, CNR1, SCN5A, ERF, ACO1, ARF4, ACACB
